mmu-miR-20a-5p (part 3 of 3)
Mus musculus, DIANA-TarBase

Targets supported by HITS-CLIP; qCLASH, continued:
Foxk2, Gigyf1, Gls, Gm42878, Gmps, Golga4, Gpr137b, Gramd1b, Gsk3b, Hectd1, Hif1an, Hpse, Htt, Ints1, Ints10, Ints13, Ipo4, Irf2bp2, Itpkb, Jmy, Kcmf1, Kdm6a, Kdm6b, Klf9, Kmt2c,
Ldlrap1, Lmtk2, Lrp10, Lrrc47, Lrrc58, Macf1, Map3k5, Mars2, Mast4, Mbip, Mcm3ap, Med1, Metap1, Mfsd12, Mgat4a, Mier2, Mindy2, Mlh1, Mnt, Mrpl1, Mrpl13, mt-Co3, Mtf2, Mto1, Mtor,
Mybl1, Mylip, Naa25, Ncbp3, Nelfa, Neo1, Nf1, Ngrn, Nhlrc3, Nom1, Nsd1, Nubp2, Nufip2, Nup214, Otud4, P2rx4, Pank3, Pcf11, Pcif1, Pcnx1, Pde12, Pde3b, Pdzd8, Pelp1, Phc3,
Picalm, Pigm, Pik3ap1, Pip4k2a, Plk3, Plpbp, Polq, Pon2, Ppp1r15b, Prep, Prmt2ip, Prorsd1, Prpf38a, Prpf40a, Prpf4b, Pten, Rab11b, Rab11fip1, Rab3gap1, Rad51c, Ranbp6, Rasa2, Rassf5, Rbbp6, Rest,
Rev3l, Rexo1, Rictor, Rimoc1, Rpe, Rras2, Rrn3, Samtor, Sass6, Scfd2, Sec16a, Setd1b, Sft2d2, Sharpin, Skap2, Skil, Slain2, Slc16a6, Slc25a28, Slc25a44, Slc30a7, Slc35b4, Slf2, Smg7, Snap29,
Snx27, Sos2, Sp4, Spg11, Stim2, Strip1, Tada2b, Taf9b, Tapbpl, Tet3, Tle4, Tmem245, Tmem33, Tmem38b, Tnfrsf22, Tnrc6a, Togaram1, Tor1b, Trim33, Trip13, Trrap, Ttc9c, Tut7, Ube2j1, Ube2o,
Ubr3, Uhmk1, Unk, Usp24, Usp25, Usp31, Utp4, Uxs1, Virma, Vps13a, Vps37a, Vps39, Wdr26, Wdr81, Xpr1, Yod1, Zbtb37, Zc2hc1a, Zfyve26, Zmym3, Zmym4, Znfx1

Targets supported by HITS-CLIP; qCLASH; sRNA-Seq (119):
Abhd16a, AI837181, Aifm1, Anp32e, Atl3, C1qbp, Cand1, Casp2, Cbfb, Cdkn1b, Cltc, Crk, Csf1, Csnk1a1, Ddx17, Ddx19a, Ddx5, Dnajc10, Dtnbp1, Eef1b2, Eef1g, Eef2, Eif3a, Eif3c, Eif3f,
Eloa, Emc2, Eprs1, Ergic3, Fam120a, Fam91a1, Fbxw11, Fbxw8, Frmd4a, Fubp1, Gars1, Gosr2, Got2, Gyg1, Hbp1, Hint1, Hjurp, Hnrnpu, Insig1, Irf9, Josd1, Kdm2a, Kpnb1, Lpcat3, Lrrc59,
Mast2, Mcl1, Mex3c, Mki67, Mob1a, mt-Co1, mt-Nd2, Mtbp, Mtpn, Ncaph, Ncstn, Nedd4, Nudt3, Nup107, Nup54, Nup85, P3h4, Paip1, Parp10, Pgam1, Pkn2, Plpp1, Polr2m, Ppp1r11, Ppp1r8,
Ppp2r1a, Prdx3, Prpf8, Psmd3, Ptbp1, Ptprf, Rack1, Rbm39, Rcc2, Reep3, Rnf10, Rpl4, Rps27l, Setd7, Sf3a3, Sgpl1, Slc3a2, Smap1, Smarcc1, Smchd1, Snw1, Snx3, Snx5, Snx8, Sqstm1,
Srebf1, Srsf6, Ssrp1, Stk11, Stt3b, Suz12, Tbc1d15, Tef, Tm9sf4, Tnks2, Tnpo3, Topbp1, Trpc4ap, Txnip, Ube4b, Ubr5, Vps26a, Wnk1, Yipf3

Targets supported by HITS-CLIP; sRNA-Seq (1739):
4833439L19Rik, 9530068E07Rik, Aaas, Aacs, Aamp, Aars1, Abcd3, Abce1, Abcf1, Abcf2, Abi1, Abl1, Ablim1, Abracl, Acaa2, Acads, Acadvl, Acat1, Acat2, Acin1, Acly, Aco2, Acot9, Acox1, Acta2,
Actb, Actg1, Actn1, Actn4, Actr1a, Actr1b, Actr2, Actr3, Adam10, Adam9, Adamts1, Adar, Adcy6, Add1, Adipor1, Adipor2, Adprh, Adss, Aff4, Ahcyl1, Ahnak, Ahsa1, Aip, Ajuba, Ak1,
Ak2, Ak3, Akt1, Alad, Aldh2, Aldoa, Alg10, Alkbh5, Alyref, Amfr, Amot, Anapc1, Anapc2, Anapc4, Angptl2, Ank, Ankfy1, Ankrd11, Ankrd13a, Ankrd17, Ankrd50, Anln, Ano10, Ano6, Anp32a,
Anp32b, Anxa1, Anxa2, Anxa4, Anxa5, Anxa6, Ap1b1, Ap1m1, Ap2a1, Ap2a2, Ap2b1, Ap3b1, Ap3d1, Apbb1ip, Apex1, Api5, Aplp2, App, Aprt, Aqr, Araf, Arcn1, Arf1, Arf4, Arf6,
Arfgap1, Arfgap3, Arhgap1, Arhgap10, Arhgap29, Arhgdia, Arhgef2, Arl2bp, Arl6ip1, Arl6ip5, Arl8b, Arnt, Arpc4, Arpp19, Asah1, Asap1, Ash2l, Atad2, Atf1, Atf4, Atp13a3, Atp1b3, Atp2a2, Atp5f1a, Atp5f1b,
Atp5f1c, Atp5f1d, Atp5pf, Atp6ap1, Atp6ap2, Atp6v0d1, Atp6v1a, Atp6v1b2, Atp8b2, Atxn10, Atxn2l, Atxn7l3, Atxn7l3b, Aup1, Axin1, Axl, Azin1, B230219D22Rik, B2m, B4galt1, Babam1, Bag1, Bag6, Basp1, Bax,
Baz1b, BC005537, BC029722, Bcap31, Bcar1, Bccip, Bcl9l, Bclaf1, Bgn, Blmh, Bltp2, Bmp1, Bmpr1a, Bms1, Bnip2, Bnip3l, Brd1, Brd2, Brd3, Brd4, Brd8, Brix1, Bub1b, Bzw1, C1qtnf6,
Cacfd1, Calcoco1, Cald1, Calm1, Calm2, Calr, Calu, Canx, Capn2, Capns1, Caprin1, Capza2, Capzb, Carm1, Cars1, Casp3, Cast, Cat, Cav1, Cavin1, Cavin2, Cbx5, Cbx6, Cc2d1b, Ccar1,
Ccdc50, Ccdc80, Ccl2, Ccl7, Ccm2, Ccna2, Ccnb2, Ccng1, Ccni, Cct2, Cct3, Cct6a, Cct7, Cct8, Ccz1, Cd164, Cd34, Cd44, Cd47, Cd81, Cd82, Cd99l2, Cdc123, Cdc23, Cdc25b,
Cdc37, Cdc42, Cdc42ep3, Cdc42se1, Cdc50a, Cdca4, Cdh11, Cdh2, Cdk1, Cdk11b, Cdk16, Cdk2, Cdk2ap2, Cdk4, Cdkn1a, Cdon, Cenpb, Cers2, Cers5, Cetn2, Cetn3, Cfdp1, Cfl1, Cggbp1, Chac1,
Chaf1a, Chchd1, Chchd2, Chd3, Chd4, Cherp, Chmp1a, Chmp2b, Chp1, Chtf8, Chtop, Cic, Cirbp, Cited2, Ckap2, Ckap2l, Ckap5, Clcn7, Cldnd1, Clic1, Clic4, Clip3, Clpp, Clta, Cmtm3,
Cnbp, Cndp2, Cnih1, Cnn2, Cnn3, Cnot1, Cnot12, Cnot2, Cnot6, Cnot8, Coa3, Cog4, Col12a1, Col18a1, Col1a1, Col1a2, Col3a1, Col4a2, Col4a5, Col5a1, Col5a3, Col6a1, Col6a2, Col6a3, Commd3,
Copa, Copb1, Copb2, Cope, Copg1, Cops2, Cops3, Cops4, Cops5, Cops7a, Cops8, Coq9, Coro1b, Coro1c, Cotl1, Cox5a, Cox7a2, Cox8a, Cpsf1, Cpsf3, Cpsf7, Cpt1a, Crim1, Crkl, Crtc2,
Cryab, Cs, Csde1, Cse1l, Csk, Csnk1d, Csnk1e, Csnk1g2, Csnk2b, Csrp2, Ctbp1, Ctcf, Ctdsp2, Ctnna1, Ctnnb1, Ctps1, Ctps2, Ctsa, Ctsb, Ctsd, Cul1, Cul3, Cul4a, Cul4b, Cwc15,
Cxcl12, Cxxc1, Cyb5b, Cyb5r1, Cyb5r3, Cyc1, Cyp51, Cyth3, Dab2, Dag1, Dap, Dars1, Dazap1, Dazap2, Dbf4, Dbi, Dbn1, Dcaf7, Dcaf8, Dctn1, Dctn3, Dctn4, Ddb1, Ddit3, Ddit4,
Ddr1, Ddr2, Ddrgk1, Ddx1, Ddx23, Ddx24, Ddx39b, Ddx3x, Ddx42, Ddx56, Ddx6, Degs1, Dek, Dennd5a, Derl1, Desi1, Dhcr24, Dhx15, Dhx16, Dhx40, Dhx9, Dld, Dlst, Dnaja2, Dnajb1,
Dnajb11, Dnajb12, Dnajc13, Dnajc14, Dnajc7, Dnajc9, Dnm1l, Dnm2, Dnmt1, Dnttip2, Dock7, Dpf2, Dpy30, Drap1, Drg1, Drg2, Drosha, Dstn, Dtymk, Dut, Dync1h1, Dync1i2, Dync1li2, Dynll2, Dynlt3,
E2f1, Ece1, Ech1, Ecm1, Ect2, Edc4, Eef1akmt1, Eef1d, Efr3a, Eftud2, Egr1, Ehd2, Ehd4, Ei24, Eid1, Eif1, Eif1a, Eif1ad, Eif1b, Eif2a, Eif2ak2, Eif2b5, Eif2s1, Eif3b, Eif3d,
Eif3e, Eif3i, Eif3k, Eif3l, Eif3m, Eif4a1, Eif4a2, Eif4b, Eif4ebp1, Eif4ebp2, Eif4enif1, Eif4g1, Eif4g2, Eif4h, Eif5, Elk3, Elmo1, Eloc, Elovl1, Elovl5, Elp2, Elp5, Emc10, Emc3, Emc4,
Emd, Eml4, Emp1, Eno3, Ensa, Entr1, Eny2, Epb41l2, Epb41l3, Ephb3, Ephb4, Ephx1, Eps15l1, Eps8, Erbin, Ergic1, Erp44, Errfi1, Esd, Esyt1, Esyt2, Etf1, Etfa, Ets2, Evl,
Exosc10, Exosc8, Ezh2, F2r, Fads1, Fads3, Faf2, Fam107b, Fam111a, Fam114a1, Fam114a2, Fam13b, Fam162a, Fam168b, Fam216a, Fam32a, Fam3c, Fam53c, Fasn, Fblim1, Fbln2, Fbn1, Fbxo11, Fbxo38, Fcgrt,
Fen1, Fermt2, Fgfr1, Filip1l, Fip1l1, Fkbp1a, Fkbp7, Fkbp8, Fkbp9, Flii, Flna, Flnb, Flnc, Flot2, Fmnl3, Fmr1, Fn1, Fndc3b, Fnta, Fosl2, Frg1, Fscn1, Fstl1, Fth1, Fubp3,
Fundc2, Fus, Fxr1, Fxr2, Fyn, G3bp1, G3bp2, G6pdx, Gabarapl1, Gak, Galk1, Galnt1, Ganab, Gart, Gas1, Gatad1, Gbf1, Gbp2, Gdi1, Gdi2, Get4, Gfpt1, Ggnbp2, Ghitm, Ghr,
Gid8, Gja1, Glud1, Glyr1, Gmnn, Gna11, Gna12, Gnai2, Gnai3, Gnas, Gnb1, Gng12, Gnl1, Gnl3, Gnpat, Gnpda1, Gns, Golga2, Golm1, Golph3, Golt1b, Gorasp2, Got1, Gpat4, Gpbp1,
Gpc1, Gpi1, Gpsm2, Gpt2, Grb10, Grb2, Grina, Grk6, Grsf1, Gsn, Gspt1, Gsr, Gsto1, Gtf2e2, Gtf2f1, Gtf2i, Gusb, Gxylt2, H1f0, H2-K1, H3f3b, Hadh, Hadha, Hat1, Hbs1l,
Hcfc1, Hcfc1r1, Hdac2, Hdac3, Hdac7, Hdlbp, Hells, Herpud1, Hexa, Hgs, Hif1a, Hk1, Hmga2, Hmgb1, Hmgb2, Hmgcl, Hmgcr, Hmgcs1, Hmgn3, Hmox1, Hmox2, Hnrnpa0, Hnrnpa2b1, Hnrnpab, Hnrnpc,
Hnrnpdl, Hnrnph2, Hnrnpk, Hnrnpl, Hnrnpm, Hnrnpul1, Hnrnpul2, Hp1bp3, Hprt1, Hs1bp3, Hsbp1, Hsd17b10, Hsd17b12, Hsd17b4, Hsp90ab1, Hsp90b1, Hspa14, Hspa4, Hspa5, Hspa9, Hspg2, Htra1, Huwe1, Hyou1, Iars1,
Ice1, Id3, Idh1, Idh2, Idh3a, Idh3b, Idh3g, Ier2, Ier3, Ifit2, Ifitm3, Ifngr1, Ifrd1, Ift20, Igf2r, Igfbp4, Igtp, Ik, Ikbip, Il6st, Ilf2, Ilf3, Ilk, Immt, Imp3,
Impact, Incenp, Inf2, Inppl1, Ip6k1, Ipo5, Ipo7, Ipo9, Iqgap1, Irak1, Irf1, Irgm1, Irgm2, Isg20l2, Isoc1, Isyna1, Itga5, Itgav, Itgb1, Itm2b, Itm2c, Ivns1abp, Jak1, Jdp2, Jpt1,
Junb, Jup, Kank2, Kars1, Kat2a, Kat7, Kctd10, Kctd20, Kctd5, Kdelr1, Kdelr2, Kdm1a, Kdm3b, Kdm5c, Khsrp, Kif11, Kif1c, Kif20a, Kif23, Kif5b, Kirrel1, Klf3, Klf6, Klhdc3, Klhl22,
Kmt5a, Kpna6, Krtcap2, Lamb1, Lamb2, Lamc1, Lamp1, Lamp2, Lamtor1, Lamtor4, Lap3, Laptm4a, Laptm4b, Larp1, Lars2, Lasp1, Lbh, Ldb1, Ldha, Ldhb, Ldlr, Leprot, Lgals1, Lgals3, Lgals3bp,
Lgals8, Lgals9, Lgmn, Lhfp, Lima1, Limd2, Lims1, Litaf, Lix1l, Llgl1, Lman1, Lman2, Lmf2, Lmna, Lmnb1, Lmo4, Lonp1, Lox, Lpar1, Lrig1, Lrp1, Lrp6, Lrpprc, Lrrc17, Lrrc41,
Lrrc42, Lrrfip1, Lsm14a, Lsm4, Lta4h, Ltap1, Ltbp3, Ltbr, Luc7l2, Lxn, Ly6e, Lzts2, M6pr, Maea, Maf1, Maged1, Magoh, Mak16, Man2a1, Man2b2, Maoa, Map1lc3a, Map2k1, Map2k3, Map3k3,
Map3k7, Map4, Map4k4, Map7d1, Mapk1, Mapk3, Mapk6, Mapkap1, Mapre1, Mapre2, Marcks, Marcksl1, Mat2a, Mat2b, Matr3, Max, Maz, Mbd2, Mbnl1, Mbnl2, Mbtps1, Mcfd2, Mcm2, Mcm3, Mcm4,
Mcm5, Mcm7, Mcoln1, Mcrip1, Mdc1, Mdh1, Mdh2, Mdm2, Me1, Med6, Men1, Mest, Mfsd1, Mgat1, Mgp, Mgrn1, Micu1, Micu2, Midn, Mien1, Mknk2, Mlec, Mmadhc, Mmp14, Mmp2,
Morf4l2, Mov10, Mprip, Mpv17, Mrpl10, Mrpl12, Mrpl20, Mrpl30, Mrpl38, Mrpl49, Mrps21, Mrps6, Msh2, Msh6, Msl3, Msln, Msn, Msrb1, Msrb3, mt-Nd1, mt-Nd5, Mt1, Mtch1, Mtch2, Mtfr1,
Mthfd2, Mtmr2, Mtmr3, Mtrex, Mxra7, Myadm, Mydgf, Myh10, Myh9, Myl12a, Myo1c, Myo9b, Myof, Naa20, Naa38, Naa50, Naca, Nacc1, Nagk, Nampt, Nans, Nap1l1, Nap1l4, Nasp, Naxe,
Nbr1, Ncam1, Ncapd2, Ncbp1, Nckap1, Ncln, Ncor1, Nde1, Ndel1, Ndrg1, Ndrg3, Ndst1, Ndufa10, Ndufa5, Ndufa6, Ndufa9, Ndufb8, Ndufb9, Ndufc1, Ndufc2, Ndufs1, Ndufs2, Ndufs4, Ndufv2, Nedd9,
Nek9, Net1, Nf2, Nfatc3, Nfe2l1, Nfe2l2, Nfic, Nfix, Nfkb1, Nfkbia, Nfx1, Ngdn, Niban2, Nid1, Nid2, Nipbl, Nisch, Nlgn2, Nmt1, Nnt, Nol7, Nono, Nop56, Notch2, Npepps,
Nploc4, Npm1, Nptn, Nr3c1, Nras, Nrbp1, Nrdc, Nrep, Nrp1, Nrp2, Nsd2, Nsdhl, Nsfl1c, Nsmf, Nsun2, Nub1, Nucb1, Nucleolin, Nudcd3, Numa1, Nup153, Nup188, Nup205, Nup88, Nxf1,
Oaf, Oat, Oaz2, Ociad1, Ogdh, Ogfr, Ogn, Ogt, Ola1, Olfml2b, Olfml3, Orc6, Ormdl3, Osbp, Osbpl9, Ostc, Otub1, Oxct1, P3h1, P4ha1, P4hb, Pabpc1, Pacs2, Pacsin2, Pafah1b1,
Paics, Paip2, Palld, Pam, Papola, Parp1, Parp12, Parp3, Parp9, Parva, Pbxip1, Pcbp1, Pcbp2, Pcdhgc3, Pcgf2, Pclaf, Pcm1, Pcmt1, Pcolce, Pcx, Pcyox1, Pcyt2, Pdap1, Pdcd6ip, Pdgfrb,
Pdha1, Pdia3, Pdia4, Pdia6, Pdk3, Pdlim5, Pdxdc1, Pef1, Peg10, Pex19, Pex5, Pfdn1, Pfdn5, Pfkl, Pfkm, Pfn1, Pgd, Pgrmc2, Phax, Phc2, Phf10, Phf5a, Phldb1, Phldb2, Pi4kb,
Pias2, Piezo1, Pih1d1, Pik3r2, Pimreg, Pink1, Pip5k1a, Pip5k1c, Pitpna, Pitpnb, Pitrm1, Pja2, Pkd2, Pkm, Pla2g4a, Plcg1, Plec, Plekho2, Plin2, Plin3, Plk2, Plod3, Plrg1, Pls3, Plscr3,
Pltp, Plxna1, Plxnb2, Pmf1, Pml, Pmp22, Pmpca, Pnn, Pnpt1, Pnrc1, Poglut1, Pola1, Pola2, Poldip2, Poldip3, Pole3, Polr1d, Polr2a, Polr2b, Polr2e, Polr2j, Ppa1, Ppfibp1, Ppib, Ppm1g,
Ppp1ca, Ppp1cb, Ppp1r12a, Ppp2ca, Ppp2cb, Ppp2r5c, Ppp2r5d, Ppp3r1, Ppp4c, Ppp4r1, Ppp6r1, Ppp6r3, Ppt1, Prc1, Prdx1, Prdx2, Prdx5, Prdx6, Prelid3b, Prim1, Prkaca, Prkacb, Prkag1, Prkar1a, Prkci,
Prkd3, Prmt1, Prmt5, Prnp, Prpf19, Prpf38b, Prpf6, Prrc2a, Prrc2b, Prrx1, Psap, Psen1, Psma1, Psma2, Psma3, Psma5, Psma6, Psmb4, Psmb7, Psmc1, Psmc2, Psmc6, Psmd1, Psmd11, Psmd13,
Psmd2, Psmd6, Psme1, Psme3, Psmg2, Ptgfrn, Ptgr3, Ptgs1, Ptk2, Ptma, Ptp4a2, Ptpa, Ptpn11, Ptpn12, Ptpn23, Ptpra, Ptprk, Ptprs, Pttg1ip, Puf60, Pum1, Pum2, Pxdn, Pygb, Pygo2,
Qars1, Qrich1, Qsox1, R3hdm2, Rab10, Rab11a, Rab12, Rab13, Rab14, Rab1a, Rab1b, Rab2a, Rab31, Rab5b, Rab5c, Rab6a, Rab7, Rab9, Rabac1, Rabgap1, Rabggtb, Rabl6, Rac1, Racgap1, Rad21,
Rad23b, Rad9a, Raf1, Rai14, Raly, Ranbp1, Ranbp2, Rap1b, Rap1gds1, Rapgef1, Rars1, Rbbp4, Rbbp7, Rbfox2, Rbm22, Rbm25, Rbms1, Rbms2, Rcn1, Rcn2, Rdx, Reep5, Rela, Rere, Retreg2,
Retreg3, Rfc1, Rfc3, Rflnb, Rhob, Rhoc, Rhoq, Rigi, Rin2, Riok3, Rnase4, Rnd3, Rnf114, Rnf14, Rnf181, Rnf187, Rnf19b, Rnf213, Rnf4, Rnf5, Rnh1, Rpa1, Rpa2, Rpa3, Rpl23,
Rpl31, Rpl37, Rpl37a, Rpl7l1, Rpl9, Rplp0, Rpn1, Rpn2, Rps20, Rps24, Rps26, Rps3, Rps5, Rps9, Rraga, Rragc, Rras, Rrbp1, Rrm1, Rrm2, Rrp1, Rsl1d1, Rsrp1, Rsu1, Rtca,
Rtcb, Rtn3, Rtn4, Rtp4, Rtraf, Rxra, Ryk, S100a13, Sae1, Samd1, Samhd1, Sar1a, Sars1, Sat1, Sav1, Sbf1, Sbno2, Scaf11, Scaf8, Scarb1, Scarf2, Scd2, Scp2, Scpep1, Scrib,
Scyl1, Sdc2, Sdc4, Sdcbp, Sdha, Sdhb, Sdhd, Sec14l1, Sec22b, Sec23a, Sec23b, Sec24c, Sec24d, Sec31a, Sec61a1, Sec61b, Sec62, Sec63, Seh1l, Selenon, Selenot, Serf2, Serinc1, Serinc3, Serp1,
Serpinb6a, Serpinh1, Setd5, Sf3a2, Sf3b1, Sf3b2, Sf3b3, Sfpq, Sfxn3, Sh3bgrl, Sh3gl1, Sh3glb1, Sh3pxd2a, Sh3pxd2b, Shmt1, Shmt2, Sigmar1, Sin3a, Sin3b, Ski, Skp1, Slbp, Slc12a4, Slc25a11, Slc25a17,
Slc25a24, Slc25a39, Slc25a4, Slc25a5, Slc29a1, Slc2a1, Slc35b2, Slc35e1, Slc37a3, Slc38a10, Slc38a2, Slc38a4, Slc39a6, Slc43a3, Slc44a1, Slc44a2, Slc48a1, Slc4a2, Slc50a1, Slc61a1, Slc6a6, Slc7a5, Smad4, Smarca4, Smarca5,
Smarcc2, Smc1a, Smc2, Smc3, Smc4, Smc6, Smg5, Smu1, Smyd2, Snai2, Snap47, Snd1, Snrnp200, Snrpb, Snrpb2, Snrpd1, Snx12, Snx17, Snx2, Snx4, Snx9, Socs5, Son, Sp1, Sp3,
Spag7, Spag9, Sparc, Spart, Spats2, Spcs2, Spcs3, Specc1, Spg21, Spop, Spp1, Sppl3, Sptan1, Sptbn1, Srebf2, Srf, Sri, Srp14, Srp68, Srp72, Srpra, Srrm1, Srrm2, Srrt, Srsf1,
Srsf10, Srsf11, Srsf2, Srsf5, Srsf9, Ss18, Ssb, Ssbp3, Ssr1, Ssr2, Ssr3, St3gal5, Stag2, Stard4, Stat2, Stat6, Stau1, Stip1, Stk24, Stk3, Stk38, Stom, Strap, Stt3a, Stx12,
Stxbp1, Sucla2, Sulf2, Sumf1, Sumo1, Sun1, Sun2, Supt16, Supt5, Supt6, Surf1, Surf4, Suv39h1, Syde1, Syngr2, Synpo, Szrd1, Tab2, Tacc3, Taf6, Tagln2, Tanc1, Tardbp, Tars1, Tax1bp1,
Tbc1d20, Tbl1x, Tbrg1, Tbx15, Tceal8, Tceal9, Tcerg1, Tcf12, Tcf20, Tcf25, Tcf4, Tcirg1, Tcp1, Tdrd7, Tex261, Tfdp1, Tfg, Tgfb3, Tgif1, Thbs1, Thoc3, Thra, Thrap3, Timp1, Timp2,
Timp3, Tk1, Tkt, Tln1, Tm7sf3, Tm9sf2, Tm9sf3, Tmbim6, Tmed4, Tmed9, Tmem106c, Tmem109, Tmem119, Tmem123, Tmem147, Tmem164, Tmem167b, Tmem176a, Tmem176b, Tmem184b, Tmem256, Tmem259, Tmem59, Tmem97, Tmod3,
Tmpo, Tmsb10, Tmsb4x, Tmx1, Tnfaip1, Tnfrsf1a, Tnpo2, Tnrc18, Tns2, Tns3, Tomm22, Tomm7, Top1, Top2a, Topors, Tor1a, Tor1aip1, Tor1aip2, Tor3a, Tpd52l2, Tpm1, Tpm3-rs7, Tpm4, Tpp1, Tpr,
Tprg1l, Tpx2, Tra2a, Traf7, Trafd1, Tram1, Trap1, Trappc3, Trim28, Trim35, Trim44, Trim59, Trip12, Trp53, Trpm7, Tsc2, Tsc22d1, Tspan9, Tspo, Tspyl1, Ttc3, Ttyh2, Ttyh3, Tubb4b, Tubb5,
Tubb6, Twf1, Twsg1, Txlna, Txn2, Txndc12, Txndc17, Txndc5, Txnl1, Txnrd1, Tyms, U2af2, Uba1, Uba2, Uba3, Ubap2, Ubap2l, Ube2b, Ube2l3, Ube2m, Ube2q1, Ube2r2, Ube3b, Ubl5, Ubqln1,
Ubqln2, Ubqln4, Ubtf, Ubxn4, Uck2, Ufc1, Ufd1, Ugcg, Ugdh, Ugp2, Uhrf2, Upf1, Uqcr10, Uqcrb, Uqcrc1, Uqcrc2, Uqcrfs1, Uqcrh, Urod, Usf1, Uso1, Usp14, Usp19, Usp22, Usp4,
Usp47, Usp5, Usp7, Usp8, Vamp3, Vars1, Vasn, Vasp, Vbp1, Vcam1, Vcan, Vcl, Vdac1, Vdac2, Vgll4, Vim, Vmp1, Vps11, Vps16, Vps26c, Vps33a, Vps35, Vps41, Vta1, Vwa5a,
Wac, Wasf2, Washc5, Wbp11, Wbp1l, Wbp2, Wdr1, Wdr33, Wdr43, Wdr45b, Wdr48, Wdr6, Wdr82, Wdtc1, Wipi1, Wipi2, Wls, Wsb1, Wsb2, Wwtr1, Xaf1, Xbp1, Xpnpep1, Xpo1, Xpot,
Xrcc6, Xrn2, Xtbd1, Ybx1, Yipf4, Yipf5, Yme1l1, Ypel3, Ythdf1, Ywhab, Ywhae, Ywhag, Ywhah, Ywhaz, Zc3h14, Zc3h15, Zc3h7b, Zc3hav1, Zcchc24, Zdhhc16, Zeb1, Zfand3, Zfp106, Zfp207, Zfp36l1,
Zfp36l2, Zfp664, Zfp706, Zfp740, Zfp91, Zfr, Zmat2, Zmynd11, Zmynd8, Znhit1, Zranb2, Zswim8, Zwint, Zyx

Targets supported by HITS-CLIP; sRNA-Seq; Western Blot (1):
- Tgfbr2 (transforming growth factor, beta receptor II)

Targets supported by qCLASH (76):
- E2f4 (E2F transcription factor 4)
- Itpa (inosine triphosphatase (nucleoside triphosphate pyrophosphatase))
- Unc5b (unc-5 netrin receptor B)
- Fastkd1 (FAST kinase domains 1)
- Il9r (interleukin 9 receptor)
- Rnf167 (ring finger protein 167)
- Il17rd (interleukin 17 receptor D)
- Iscu (iron-sulfur cluster assembly enzyme)
- Ddx54 (DEAD box helicase 54)
- Osbpl5 (oxysterol binding protein-like 5)
- Slc25a27 (solute carrier family 25, member 27)
- Obi1 (ORC ubiquitin ligase 1)
- Map3k9 (mitogen-activated protein kinase kinase kinase 9)
- Cox6c (cytochrome c oxidase subunit 6C)
- Mtmr14 (myotubularin related protein 14)
- Slc24a3 (solute carrier family 24 (sodium/potassium/calcium exchanger), member 3)
- Pias4 (protein inhibitor of activated STAT 4)
- mt-Nd4 (NADH dehydrogenase 4, mitochondrial)
- Cd69 (CD69 antigen)
- Gm11100 (predicted gene 11100)
- Acot6 (acyl-CoA thioesterase 6)
- Mzb1 (marginal zone B and B1 cell-specific protein 1)
- Kif2c (kinesin family member 2C)
- Ruvbl1 (RuvB-like AAA ATPase 1)
- Btf3l4b (basic transcription factor 3 like 4B)
- Pou2af1 (POU domain, class 2, associating factor 1)
- Mif (macrophage migration inhibitory factor (glycosylation-inhibiting factor))
- Rasip1 (Ras interacting protein 1)
- Helq (helicase, POLQ-like)
- Nars1 (asparaginyl-tRNA synthetase 1)
- B630019K06Rik (RIKEN cDNA B630019K06 gene)
- BC024978
- Git1 (GIT ArfGAP 1)
- Slc35a2 (solute carrier family 35 (UDP-galactose transporter), member A2)
- Necap2 (NECAP endocytosis associated 2)
- Camkmt (calmodulin-lysine N-methyltransferase)
- Cop1 (COP1, E3 ubiquitin ligase)
- Klhl17 (kelch-like 17)
- Dnajc27 (DnaJ heat shock protein family (Hsp40) member C27)
- Brat1 (BRCA1-associated ATM activator 1)
- Slc39a1 (solute carrier family 39 (zinc transporter), member 1)
- Tbc1d17 (TBC1 domain family, member 17)
- Polr1b (polymerase (RNA) I polypeptide B)
- Morf4l1 (mortality factor 4 like 1)
- Gapdh (glyceraldehyde-3-phosphate dehydrogenase)
- Tap2 (transporter 2, ATP-binding cassette, sub-family B (MDR/TAP))
- Man2a2 (mannosidase 2, alpha 2)
- C1ql1 (complement component 1, q subcomponent-like 1)
- Slc22a15 (solute carrier family 22 (organic anion/cation transporter), member 15)
- Mcmbp (minichromosome maintenance complex binding protein)
- Camk2n2 (calcium/calmodulin-dependent protein kinase II inhibitor 2)
- Stx5a (syntaxin 5A)
- Imp4 (IMP4, U3 small nucleolar ribonucleoprotein)
- Calm3 (calmodulin 3)
- Or6c6c (olfactory receptor family 6 subfamily C member 6C)
- Arf5 (ARF GTPase 5)
- Pomt2 (protein-O-mannosyltransferase 2)
- Rplp1 (ribosomal protein lateral stalk subunit P1)
- Sox11 (SRY (sex determining region Y)-box 11)
- Chd1l (chromodomain helicase DNA binding protein 1-like)
- Ctdnep1 (CTD nuclear envelope phosphatase 1)
- Polr2i (polymerase (RNA) II (DNA directed) polypeptide I)
- Xpo4 (exportin 4)
- Acad9 (acyl-Coenzyme A dehydrogenase family, member 9)
- Arpc2 (actin related protein 2/3 complex, subunit 2)
- Arl2 (ADP-ribosylation factor-like 2)
- Dcps (decapping enzyme, scavenger)
- Rhbdd2 (rhomboid domain containing 2)
- Memo1 (mediator of cell motility 1)
- Foxred2 (FAD-dependent oxidoreductase domain containing 2)
- Tubb2a (tubulin, beta 2A class IIA)
- Rps6 (ribosomal protein S6)
- Tle5 (TLE family member 5, transcriptional modulator)
- Fbxo31 (F-box protein 31)
- Ywhaq (tyrosine 3-monooxygenase/tryptophan 5-monooxygenase activation protein theta)
- Trim21 (tripartite motif-containing 21)

Targets supported by qPCR (1):
- Bmp4 (bone morphogenetic protein 4)
